Organism: Magnetococcus marinus (strain ATCC BAA-1437 / JCM 17883 / MC-1)

Sub-pathway: L-histidine from 5-phospho-alpha-D-ribose 1-diphosphate
Step 2 of 9: Phosphoribosyl-ATP pyrophosphatase, gene hisE (Mmc1_3158), UniProt A0LCF5, EC 3.6.1.31
  1-(5-phospho-beta-D-ribosyl)-ATP + H2O = 1-(5-phospho-beta-D-ribosyl)-5'-AMP + diphosphate + H(+) [RHEA:22828]
  Location: Cytoplasm
  Evidence for the pathway: by sequence model
Step 3 of 9: Phosphoribosyl-AMP cyclohydrolase, gene hisI (Mmc1_3157), UniProt A0LCF4, EC 3.5.4.19
  1-(5-phospho-beta-D-ribosyl)-5'-AMP + H2O = 1-(5-phospho-beta-D-ribosyl)-5-[(5-phospho-beta-D-ribosylamino)methylideneamino]imidazole-4-carboxamide [RHEA:20049]
  Cofactors: Mg(2+), Zn(2+)
  Location: Cytoplasm
  Evidence for the pathway: by sequence model
Step 4 of 9: 1-(5-phosphoribosyl)-5-[(5-phosphoribosylamino)methylideneamino] imidazole-4-carboxamide isomerase, gene hisA (Mmc1_3155), UniProt A0LCF2, EC 5.3.1.16
  1-(5-phospho-beta-D-ribosyl)-5-[(5-phospho-beta-D-ribosylamino)methylideneamino]imidazole-4-carboxamide = 5-[(5-phospho-1-deoxy-D-ribulos-1-ylimino)methylamino]-1-(5-phospho-beta-D-ribosyl)imidazole-4-carboxamide [RHEA:15469]
  Location: Cytoplasm
  Evidence for the pathway: by sequence model
Step 5 of 9: Imidazole glycerol phosphate synthase subunit HisF, gene hisF (Mmc1_3156), UniProt A0LCF3, EC 4.3.2.10
  5-[(5-phospho-1-deoxy-D-ribulos-1-ylimino)methylamino]-1-(5-phospho-beta-D-ribosyl)imidazole-4-carboxamide + L-glutamine = D-erythro-1-(imidazol-4-yl)glycerol 3-phosphate + 5-amino-1-(5-phospho-beta-D-ribosyl)imidazole-4-carboxamide + L-glutamate + H(+) [RHEA:24793]
  Location: Cytoplasm
  Evidence for the pathway: by sequence model
Step 6 of 9: Imidazoleglycerol-phosphate dehydratase, gene hisB (Mmc1_2938), UniProt A0LBT6, EC 4.2.1.19
  D-erythro-1-(imidazol-4-yl)glycerol 3-phosphate = 3-(imidazol-4-yl)-2-oxopropyl phosphate + H2O [RHEA:11040]
  Location: Cytoplasm
  Evidence for the pathway: by sequence model

Pathway: L-histidine biosynthesis (amino-acid biosynthesis) in Magnetococcus marinus (strain ATCC BAA-1437 / JCM 17883 / MC-1).
